SLC45A1
Organism: Homo sapiens
Identifier: Q9Y2W3
Protein name: Proton-associated sugar transporter A

Regulation collected from pathway and interaction resources:
- AR (Androgen receptor) regulates transcription of SLC45A1 [HTRIdb; PMID 20610535]

Intercellular roles and location: receptor, transmembrane, transporter